Left side:
- galactitol (inside): CHEBI:16813; formula C6H14O6, charge 0; SMILES OC[C@@H](O)[C@H](O)[C@H](O)[C@@H](O)CO
Right side:
- galactitol (outside): CHEBI:16813; formula C6H14O6, charge 0; SMILES OC[C@@H](O)[C@H](O)[C@H](O)[C@@H](O)CO
Reaction SMILES (left to right): OC[C@@H](O)[C@H](O)[C@H](O)[C@@H](O)CO>>OC[C@@H](O)[C@H](O)[C@H](O)[C@@H](O)CO
Status: approved, transport across a membrane, chemically balanced.

These participants make up RHEA:33143: galactitol(in) = galactitol(out)
